Pathway figure: “Where, O Death, Is Thy Sting?” A Brief Review of Apoptosis Biology
Paper: “Where, O Death, Is Thy Sting?” A Brief Review of Apoptosis Biology. Andrew H. Wyllie. Mol Neurobiol. 2010 Aug;42(1):4-9. PMC2894370, F4
Automatic matches of the figure's words to Homo sapiens gene names (unchecked): PTEN, RHEB, TSC2, MTOR, HIF1A, VHL

Caption: Schematic diagram showing the relationship between AKT activation (survival stimulus) with adaptive reactions to oxygen and nutrient deprivation that lead to autophagy, cycle arrest and inhibition of the AKT/mTOR pathway that would otherwise have stimulated protein translation
